Pathway: L-leucine biosynthesis
Organism: Actinoplanes teichomyceticus

Class: Amino-acid biosynthesis

Sub-pathway: L-leucine from 3-methyl-2-oxobutanoate
Step 2 of 4: 3-isopropylmalate dehydratase large subunit, gene leuC, UniProt Q44427, EC 4.2.1.33
  (2R,3S)-3-isopropylmalate = (2S)-2-isopropylmalate [RHEA:32287]
  Cofactors: [4Fe-4S] cluster
  Function: Catalyzes the isomerization between 2-isopropylmalate and 3-isopropylmalate, via the formation of 2-isopropylmaleate.
  Evidence for the pathway: by sequence model
Step 2 of 4: 3-isopropylmalate dehydratase small subunit, gene leuD, UniProt Q44428, EC 4.2.1.33
  (2R,3S)-3-isopropylmalate = (2S)-2-isopropylmalate [RHEA:32287]
  Function: Catalyzes the isomerization between 2-isopropylmalate and 3-isopropylmalate, via the formation of 2-isopropylmaleate.
